Pathway figure: M5C methyltransferase in liver injury
Paper: Recent research advances in RNA m5C methylation modification in liver diseases. Wenjuan Chen, et al. Front Mol Biosci. 2025;12(NA). PMC12575196, F1
Automatic matches of the figure's words to Homo sapiens gene names (unchecked): NSUN2, TET2, YBX2, NONO, ALYREF, NSUN5, FASN, CDKN1A, CDK13

Caption: Role of M5C methyltransferase in liver injury. The NSUN2 methyltransferase has a dual mechanism of action: (1) it promotes liver injury by increasing ROS; and (2) it inhibits liver injury by increasing global protein levels. The NSUN5 methyltransferase promotes liver injury through the ferroptosis pathway
